Pathways leading to generation of disease biomarkers in NPC
Advancing Diagnosis and Treatment of Niemann-Pick C disease through Biomarker Discovery. Xuntian Jiang, et al. Explor Neuroprotective Ther. ;1(3):146-158. PMC8963791, F1

Either NPC1 or NPC2 loss of function leads to storage of unesterified cholesterol in lysosomes. The consequent oxidative stress promotes non-enzymatic oxidation of cholesterol leading to production of oxysterols (e.g., 7-KC and C-triol) that enter the circulation. C-triol is taken up by the liver and metabolized to TCA and to its glycinated derivative, TCG, which may enter the blood following bile acid secretion and uptake into the entero-hepatic circulation. The biosynthetic pathway for APCS species is unknown but catabolism may involve lysosomal acid sphingomyelinase. NPC1 or NPC2 deficiency creates an acid sphingomyelinase-deficient state allowing accumulation of APCS and eventual release into the circulation.

Text mining of the figure suggests these Homo sapiens genes: NPC1, NPC2, APCS
